D-Glutamine and D-glutamate metabolism
KEGG reference pathway map00471
Class: Metabolism > Metabolism of other amino acids

[Reactions]
  L-Glutamine => L-Glutamate. Reaction R00256: L-Glutamine + H2O <=> L-Glutamate + Ammonia [EC 1.4.1.13, 1.4.1.14, 1.4.7.1, 2.6.1.123, 2.6.1.85, 3.5.1.2, 3.5.1.38, 4.3.2.10, 4.3.3.6, 6.3.4.2, 6.3.5.13, 6.3.5.2, 6.3.5.4, 6.3.5.5]. Catalysed by glutaminase (glsA, GLS, K01425); glutamin-(asparagin-)ase (aspQ, ansB, K05597); phosphoribosylformylglycinamidine synthase subunit PurQ / glutaminase (purQ, K23265). Genes: human GLS2, GLS; E. coli glsA, glsB.
  L-Glutamate <=> 2-Oxoglutarate. Reaction R00243: L-Glutamate + NAD+ + H2O <=> 2-Oxoglutarate + Ammonia + NADH + H+ [EC 1.4.1.14, 1.4.1.2, 1.4.1.3]. Catalysed by glutamate dehydrogenase (NAD(P)+) (GLUD1_2, gdhA, K00261). Genes: human GLUD1, GLUD2; Arabidopsis GDH3, GDH2, GDH1.
  L-Glutamate <=> 2-Oxoglutarate. Reaction R00248: L-Glutamate + NADP+ + H2O <=> 2-Oxoglutarate + Ammonia + NADPH + H+ [EC 1.4.1.13, 1.4.1.3, 1.4.1.4]. Catalysed by glutamate dehydrogenase (NAD(P)+) (GLUD1_2, gdhA, K00261). Genes: human GLUD1, GLUD2; Arabidopsis GDH3, GDH2, GDH1.
  Reaction R00260: L-Glutamate <=> D-Glutamate [EC 5.1.1.3]. Catalysed by glutamate racemase (murI, K01776). Genes: E. coli murI.
  D-Glutamate => 2-Oxoglutarate. Reaction R00279: D-Glutamate + H2O + Oxygen <=> 2-Oxoglutarate + Ammonia + Hydrogen peroxide [EC 1.4.3.15, 1.4.3.7]. Enzyme: D-glutamate(D-aspartate) oxidase.
  D-Glutamate => 5-Oxo-D-proline. Reaction R01583: D-Glutamate <=> 5-Oxo-D-proline + H2O [EC 4.2.1.48]. Catalysed by D-glutamate cyclase (DGLUCY, K22210). Genes: human DGLUCY.
  UDP-N-acetylmuramoyl-L-alanine + D-Glutamate => UDP-N-acetylmuramoyl-L-alanyl-D-glutamate. Reaction R02783: ATP + UDP-N-acetylmuramoyl-L-alanine + D-Glutamate <=> ADP + Orthophosphate + UDP-N-acetylmuramoyl-L-alanyl-D-glutamate [EC 6.3.2.9]. Catalysed by UDP-N-acetylmuramoylalanine--D-glutamate ligase (murD, K01925). Genes: E. coli murD.
  Reaction R00579: L-Glutamine <=> D-Glutamine [EC 5.1.1.10]. Enzyme: amino-acid racemase.
  D-Glutamine => D-Glutamate. Reaction R01579: D-Glutamine + H2O <=> D-Glutamate + Ammonia [EC 3.5.1.2, 3.5.1.35, 3.5.1.38]. Catalysed by glutaminase (glsA, GLS, K01425); glutamin-(asparagin-)ase (aspQ, ansB, K05597); phosphoribosylformylglycinamidine synthase subunit PurQ / glutaminase (purQ, K23265). Genes: human GLS2, GLS; E. coli glsA, glsB.
  D-Glutamine + D-Glutamyl-peptide => 5-D-Glutamyl-D-glutamyl-peptide. Reaction R04012: D-Glutamine + D-Glutamyl-peptide <=> Ammonia + 5-D-Glutamyl-D-glutamyl-peptide [EC 2.3.2.1]. Enzyme: D-glutamyltransferase.
  UDP-N-acetylmuramate => UDP-N-acetylmuramoyl-L-alanine. Reaction R03193: ATP + UDP-N-acetylmuramate + L-Alanine <=> ADP + Orthophosphate + UDP-N-acetylmuramoyl-L-alanine [EC 6.3.2.8]. Catalysed by UDP-N-acetylmuramate--alanine ligase (murC, K01924). Genes: E. coli murC.
  UDP-N-acetylmuramoyl-L-alanine => UDP-N-acetyl-alpha-D-muramoyl-L-alanyl-L-glutamate. Reaction R12272: ATP + UDP-N-acetylmuramoyl-L-alanine + L-Glutamate <=> ADP + Orthophosphate + UDP-N-acetyl-alpha-D-muramoyl-L-alanyl-L-glutamate [EC 6.3.2.53]. Catalysed by UDP-N-acetylmuramoyl-L-alanine---L-glutamate ligase (murD2, K23169).
  UDP-N-acetyl-alpha-D-muramoyl-L-alanyl-L-glutamate => UDP-N-acetylmuramoyl-L-alanyl-D-glutamate. Reaction R12271: ATP + UDP-N-acetyl-alpha-D-muramoyl-L-alanyl-L-glutamate + H2O <=> AMP + Diphosphate + UDP-N-acetylmuramoyl-L-alanyl-D-glutamate [EC 5.1.1.23]. Catalysed by UDP-N-acetyl-alpha-D-muramoyl-L-alanyl-L-glutamate epimerase (murL, K23170).

[Other compounds on the map]
  Poly-gamma-D-glutamate (C05723)

[Diseases]
  Familial hyperinsulinemic hypoglycemia (H01267)

[Related pathways]
  Citrate cycle (TCA cycle) (map00020)
  Alanine, aspartate and glutamate metabolism (map00250)
  Cyanoamino acid metabolism (map00460)
  Amino sugar and nucleotide sugar metabolism (map00520)
  Peptidoglycan biosynthesis (map00550)
